UDP-N-acetyl-D-mannosaminouronate (cpd03732) in ModelSEED biochemistry

formula C17H22N3O18P2, charge -3, mass 618.0; SMILES CC(=O)N[C@@H]1[C@@H](OP(=O)([O-])OP(=O)([O-])OC[C@H]2O[C@@H](n3ccc(=O)[nH]c3=O)[C@H](O)[C@@H]2O)O[C@H](C(=O)[O-])[C@@H](O)[C@@H]1O; InChIKey DZOGQXKQLXAPND-XHUKORKBSA-K

Synonyms: UDP-N-acetyl-2-amino-2-deoxy-D-mannuronate; UDP-N-acetyl-D-mannosaminuronic acid; UDP-N-acetyl-alpha-D-mannosaminuronate

KEGG C06240; BiGG uacmamu

Formed in:
- H2O + 2 NAD + UDP-N-acetyl-D-mannosamine <=> 2 NADH + 3 H+ + UDP-N-acetyl-D-mannosaminouronate (rxn02377, EC 1.1.1.-, 1.1.1.336)
Consumed in:
- Undecaprenyl diphospho N-acetyl-glucosamine + UDP-N-acetyl-D-mannosaminouronate <=> UDP + H+ + Undecaprenyl-diphospho-N-acetylglucosamine-N-acetylmannosaminuronate (rxn08045)
- Undecaprenyl diphospho N-acetyl-glucosamine + UDP-N-acetyl-D-mannosaminouronate <=> UDP + H+ + N-Acetyl-beta-D-mannosaminuronosyl-(1->4)-N-acetyl-alpha-D-glucosaminyl-diphospho-ditrans,octacis-undecaprenol (rxn39465)